MNXR160061: O-antigen group O:59 polymerase yielding a very long O antigen chain length (100 repeat units)

Reaction: Periplasmic O antigen group O:59 polysaccharide with a very long chain length (100 repeat units) (MNXM1092385) + 99 undecaprenyl diphosphate (MNXM1364680) = 100 Periplasmic O antigen group O:59 repeat unit on undecaprenyl diphosphate carrier (MNXM1094379)
Not balanced or not checked.

The same reaction in each source database:
- BiGG OA59PVL (O-antigen group O:59 polymerase yielding a very long O antigen chain length (100 repeat units)): 99 Undecaprenyl diphosphate + Periplasmic O antigen group O:59 polysaccharide with a very long chain length (100 repeat units) = 100 Periplasmic O antigen group O:59 repeat unit on undecaprenyl diphosphate carrier
